Curated chemical-gene interactions, Comparative Toxicogenomics Database
Organism: Drosophila melanogaster

The compound results in increased activity of protein:
- TrpA1 (PMID 26447139)

Effects on cell and tissue processes:
- citronellal promotes the reaction [the compound results in decreased adult feeding behavior] (PMID 26447139)
- the compound results in decreased adult feeding behavior (PMID 26447139)

Compound: N-methylmaleimide (MeSH C527323)
